MNXR164154: reaction in the MetaNetX namespace

Reaction: GDP (MNXM1103285) + H(+) (MNXM1) + an alpha-D-Man-(1->2)-alpha-D-Man-(1->2)-alpha-D-Man-3-O-(Ser/Thr)-[protein] (MNXM743923) = GDP-alpha-D-mannose (MNXM1104188) + an alpha-D-Man-(1->2)-alpha-D-Man-3-O-(Ser/Thr)-[protein] (MNXM743924)
Mass and charge balanced.
Compounds:
- GDP (MNXM1103285; chebi:58189), C10H12N5O11P2, charge -3, SMILES NC1=NC2=C(N=CN2[C@@H]2O[C@H](COP(=O)([O-])OP(=O)([O-])[O-])[C@@H](O)[C@H]2O)C(=O)N1
- H(+) (MNXM1; mnx:PROTON), H, charge 1, SMILES [H+]
- an alpha-D-Man-(1->2)-alpha-D-Man-(1->2)-alpha-D-Man-3-O-(Ser/Thr)-[protein] (MNXM743923; metacycM:Man-12-Man-12-Man-Proteins), C21H34NO17*3, charge 0, SMILES [*]N[C@H](C([*])=O)C([*])O[C@H]1O[C@H](CO)[C@@H](O)[C@H](O)[C@@H]1O[C@H]1O[C@H](CO)[C@@H](O)[C@H](O)[C@@H]1O[C@H]1O[C@H](CO)[C@@H](O)[C@H](O)[C@@H]1O
- GDP-alpha-D-mannose (MNXM1104188; chebi:57527), C16H23N5O16P2, charge -2, SMILES NC1=NC2=C(N=CN2[C@@H]2O[C@H](COP(=O)([O-])OP(=O)([O-])O[C@H]3O[C@H](CO)[C@@H](O)[C@H](O)[C@@H]3O)[C@@H](O)[C@H]2O)C(=O)N1
- an alpha-D-Man-(1->2)-alpha-D-Man-3-O-(Ser/Thr)-[protein] (MNXM743924; metacycM:Man-12-Man-Proteins), C15H24NO12*3, charge 0, SMILES [*]N[C@H](C([*])=O)C([*])O[C@H]1O[C@H](CO)[C@@H](O)[C@H](O)[C@@H]1O[C@H]1O[C@H](CO)[C@@H](O)[C@H](O)[C@@H]1O
EC numbers: 2.4.1

The same reaction in each source database:
- MetaCyc RXN-19015: GDP-alpha-D-mannose + an alpha-D-Man-(1->2)-alpha-D-Man-3-O-(Ser/Thr)-[protein] => an alpha-D-Man-(1->2)-alpha-D-Man-(1->2)-alpha-D-Man-3-O-(Ser/Thr)-[protein] + GDP + H+
